SEED subsystem: A Gammaproteobacteria Cluster Relating to Translation

Functional roles, each with the reactions it catalyses.

Ribose-phosphate pyrophosphokinase (EC 2.7.6.1)
  rxn00770: ATP + ribose-5-phosphate <=> AMP + H+ + PRPP
2-Keto-3-deoxy-D-manno-octulosonate-8-phosphate synthase (EC 2.5.1.55)
  rxn02331: H2O + Phosphoenolpyruvate + D-Arabinose5-phosphate => Phosphate + 3-Deoxy-D-manno-octulosonate8-phosphate
4-diphosphocytidyl-2-C-methyl-D-erythritol kinase (EC 2.7.1.148)
  rxn03908: ATP + 4--cytidine5-diphospho-2-C-methyl-D-erythritol <=> ADP + H+ + 2-phospho-4--cytidine5-diphospho-2-C-methyl-D-erythritol
Glutamyl-tRNA reductase (EC 1.2.1.70)
  rxn06591: NADPH + H+ + L-Glutamyl-tRNA-Glu <=> NADP + L-Glutamate1-semialdehyde + tRNA-Glu

Class: Clustering-based subsystems > Ribosome-related cluster